Organism: Yersinia pseudotuberculosis serotype I (strain IP32953)

Regulator: Arginine repressor, gene argR (YPTB0459), UniProt Q66F81
  Location: Cytoplasm
  Function: Regulates arginine biosynthesis genes.

Sub-pathway: L-ornithine from N(2)-acetyl-L-ornithine (linear)
Step 1 of 1: Acetylornithine deacetylase, gene argE (YPTB0109), UniProt Q66G73, EC 3.5.1.16
  N(2)-acetyl-L-ornithine + H2O = L-ornithine + acetate [RHEA:15941]
  Cofactors: Zn(2+), Co(2+), glutathione
  Location: Cytoplasm
  Evidence for the pathway: by sequence model

Sub-pathway: N(2)-acetyl-L-ornithine from L-glutamate
Step 1 of 4: Amino-acid acetyltransferase, gene argA (YPTB3023), UniProt Q667G9, EC 2.3.1.1
  L-glutamate + acetyl-CoA = N-acetyl-L-glutamate + CoA + H(+) [RHEA:24292]
  Location: Cytoplasm
  Evidence for the pathway: by sequence model
Step 2 of 4: Acetylglutamate kinase, gene argB (YPTB0111), UniProt Q66G71, EC 2.7.2.8
  N-acetyl-L-glutamate + ATP = N-acetyl-L-glutamyl 5-phosphate + ADP [RHEA:14629]
  Location: Cytoplasm
  Evidence for the pathway: by sequence model
Step 3 of 4: N-acetyl-gamma-glutamyl-phosphate reductase, gene argC (YPTB0110), UniProt Q66G72, EC 1.2.1.38
  N-acetyl-L-glutamate 5-semialdehyde + phosphate + NADP(+) = N-acetyl-L-glutamyl 5-phosphate + NADPH + H(+) [RHEA:21588]
  Location: Cytoplasm
  Function: Catalyzes the NADPH-dependent reduction of N-acetyl-5-glutamyl phosphate to yield N-acetyl-L-glutamate 5-semialdehyde.
  Evidence for the pathway: by sequence model

Sub-pathway: carbamoyl phosphate from bicarbonate
Step 1 of 1: Carbamoyl phosphate synthase small chain, gene carA (YPTB0623), UniProt Q66ER8, EC 6.3.5.5
  hydrogencarbonate + L-glutamine + 2 ATP + H2O = carbamoyl phosphate + L-glutamate + 2 ADP + phosphate + 2 H(+) [RHEA:18633]
  L-glutamine + H2O = L-glutamate + NH4(+) [RHEA:15889]
  Function: Small subunit of the glutamine-dependent carbamoyl phosphate synthetase (CPSase). CPSase catalyzes the formation of carbamoyl phosphate from the ammonia moiety of glutamine, carbonate, and phosphate donated by ATP, constituting the first step of 2 biosynthetic pathways, one leading to arginine and/or urea and the other to pyrimidine nucleotides. The small subunit (glutamine amidotransferase) binds and cleaves glutamine to supply the large subunit with the substrate ammonia.
  Evidence for the pathway: by sequence model

Sub-pathway: L-arginine from L-ornithine and carbamoyl phosphate
Step 1 of 3: Ornithine carbamoyltransferase, gene argI (YPTB0526), UniProt Q66F14, EC 2.1.3.3
  carbamoyl phosphate + L-ornithine = L-citrulline + phosphate + H(+) [RHEA:19513]
  Location: Cytoplasm
  Evidence for the pathway: by sequence model
Step 2 of 3: Argininosuccinate synthase, gene argG (YPTB1579), UniProt Q66C31, EC 6.3.4.5
  L-citrulline + L-aspartate + ATP = 2-(N(omega)-L-arginino)succinate + AMP + diphosphate + H(+) [RHEA:10932]
  Location: Cytoplasm
  Evidence for the pathway: by sequence model
Step 3 of 3: Argininosuccinate lyase, gene argH (YPTB0112), UniProt Q66G70, EC 4.3.2.1
  2-(N(omega)-L-arginino)succinate = fumarate + L-arginine [RHEA:24020]
  Location: Cytoplasm
  Evidence for the pathway: by sequence model

Pathway: L-arginine biosynthesis (amino-acid biosynthesis) in Yersinia pseudotuberculosis serotype I (strain IP32953).
